Pathway: N(7)-methylguanine-tRNA biosynthesis
Organism: Schizosaccharomyces pombe (strain 972 / ATCC 24843) (Fission yeast)

Class: tRNA modification

Member: tRNA (guanine-N(7)-)-methyltransferase, gene trm8, UniProt Q96WV1, EC 2.1.1.33
  guanosine(46) in tRNA + S-adenosyl-L-methionine = N(7)-methylguanosine(46) in tRNA + S-adenosyl-L-homocysteine [RHEA:42708]
  Location: Nucleus
  Function: Catalyzes the formation of N(7)-methylguanine at position 46 (m7G46) in tRNA.
  Evidence for the pathway: by sequence model
Member: tRNA (guanine-N(7)-)-methyltransferase non-catalytic subunit trm82, gene trm82, UniProt O74863
  Location: Nucleus
  Function: Required for the formation of N(7)-methylguanine at position 46 (m7G46) in tRNA. In the complex, it is required to stabilize and induce conformational changes of the catalytic subunit.
  Evidence for the pathway: by sequence model
